Confertin
KEGG compound C09378

## Properties
- Formula: C15H20O3
- Exact mass: 248.1412
- Mol weight: 248.32

## Classification
- Phytochemical compounds > Terpenoids > Sesquiterpenoids (C15) > Pseudoguaianolide

## Cross-references
- CAS: 19908-69-1
- PubChem: 11569
- KNApSAcK: C00003237
- NIKKAJI: J15.768F
